Pathway figure: Amenamevir, a Helicase-Primase Inhibitor, for the Optimal Treatment of Herpes Zoster
Paper: Amenamevir, a Helicase-Primase Inhibitor, for the Optimal Treatment of Herpes Zoster. Kimiyasu Shiraki, et al. Viruses. 2021 Aug;13(8):1547. PMC8402822, F3

Caption: Biosynthesis of nucleotides. Purines and pyrimidines are synthesized de novo from amino acids as the ribose form of nucleotides and inosine monophosphate (IMP) that are modified by IMP dehydrogenase to adenosine-monophosphate (rAMP) and guanosine-monophosphate (rGMP). Next, nucleotide monophosphate (rNMP) is phosphorylated to a triphosphate form (rNTP), which is the substrate for RNA. The ribose form of nucleotide diphosphate (rNDP) is converted to the 2’-deoxyribose form (dNDP) by cellular or viral ribonucleotide reductase (RR), as shown in the lower box. When viral RR is induced by HSV and VZV infection, dNDPs are synthesized in the early phase of infection and are used for viral DNA synthesis, even in cells that do not actively synthesize cellular DNA. Thymidine is an important substrate of DNA and is supplied in two ways—by the conversion of uridine monophosphate (UMP) to thymidine monophosphate (TMP) via thymidylate synthase (TS) (de novo pathway) and from the systemic circulation by thymidine kinase (TK) (salvage pathway). Acyclovir (ACV) and penciclovir (PCV) are phosphorylated by viral TK and are further phosphorylated to the triphosphate form by cellular enzymes, as shown in the green-shaded boxes. ACV-TP and PCV-TP are incorporated into viral DNA by viral DNA polymerase, which results in chain termination. Foscarnet (PFA) and amenamevir (ASP2151) directly inhibit viral DNA synthesis by inhibiting DNA polymerase and HP, respectively. Nucleotides are used for RNA synthesis in the early phase of viral replication. ACV and PCV are efficiently phosphorylated by viral TK and inhibit viral DNA synthesis because the supply of dGTP is limited in infected cells. This efficient inhibition of viral replication by ACV continues for 5 h after infection. In the late phase of viral replication, ribonucleotides are converted to deoxyribonucleotides by viral RR for viral DNA synthesis as indicated by red arrows. Accordingly, large amounts of dGTP are supplied for DNA synthesis (approximately 60,000 and 90,000 dGTPs per DNA molecule of VZV and HSV, respectively) and this attenuates the inhibition of viral DNA synthesis by reducing the ratio of ACV-TP:dGTP. PFA and ASP2151 directly inhibit viral DNA synthesis and are not influenced by the supply of dGTP, which results in the efficient inhibition of viral growth in contrast to ACV.
